# ADAMTS5
Type: protein
Organism: Homo sapiens
Identifier: Q9UNA0
Protein name: A disintegrin and metalloproteinase with thrombospondin motifs 5

Curated causal relations that act on it:
SIRT1 (NAD-dependent protein deacetylase sirtuin-1) represses the expression of ADAMTS5 by transcriptional regulation (indirect).
  Evidence (PMID 21337390; Homo sapiens): The inhibition of SIRT1 by siRNA induced OA-like gene expression changes, namely the significant down-regulation of aggrecan and up-regulation of COL10A1 and ADAMTS-5.